Organism: Azoarcus olearius

Sub-pathway: (S)-dihydroorotate from bicarbonate
Step 2 of 3: Aspartate carbamoyltransferase catalytic subunit, gene pyrB (azo3462), UniProt A1KB72, EC 2.1.3.2
  carbamoyl phosphate + L-aspartate = N-carbamoyl-L-aspartate + phosphate + H(+) [RHEA:20013]
  Evidence for the pathway: by sequence model
Step 3 of 3: Dihydroorotase, gene pyrC (azo0873), UniProt A1K3T5, EC 3.5.2.3
  (S)-dihydroorotate + H2O = N-carbamoyl-L-aspartate + H(+) [RHEA:24296]
  Cofactors: Zn(2+)
  Evidence for the pathway: by sequence model

Sub-pathway: orotate from (S)-dihydroorotate (quinone route)
Step 1 of 1: Dihydroorotate dehydrogenase (quinone), gene pyrD (azo2210), UniProt A1K7M2, EC 1.3.5.2
  (S)-dihydroorotate + a quinone = orotate + a quinol [RHEA:30187]
  Cofactors: FMN
  Location: Cell membrane; Peripheral membrane protein
  Function: Catalyzes the conversion of dihydroorotate to orotate with quinone as electron acceptor.
  Evidence for the pathway: by sequence model

Sub-pathway: UMP from orotate
Step 2 of 2: Orotidine 5'-phosphate decarboxylase, gene pyrF (azo3659), UniProt A1KBR9, EC 4.1.1.23
  orotidine 5'-phosphate + H(+) = UMP + CO2 [RHEA:11596]
  Evidence for the pathway: by sequence model

Pathway: UMP biosynthesis via de novo pathway (pyrimidine metabolism) in Azoarcus olearius.
